Kinetic measurements of one enzymatic reaction
Drosophila lebanonensis: alcohol dehydrogenase (EC 1.1.1.1).
  - forward direction; recombinant; pH 9.5, 23.5 °C; concentration(NAD+) 0.0005 M, Km(R-(-)-Heptan-2-ol) 0.00066 M, kcat 7.4 s^-1, concentration(R-(-)-Heptan-2-ol) 5e-05 to 0.1 M, kcat/Km(R-(-)-Heptan-2-ol) 1.12e+04 M^-1 s^-1

Reaction: NAD+ + R-(-)-Heptan-2-ol <-> NADH + H+ + Heptan-2-one (SABIO-RK)